# N6-Succino-2-amino-2'-deoxyadenylate
KEGG compound C22395
Also called: dSMP; 2-Amino-2'-deoxy-N6-[(2S)-succino]adenylate

[Properties]
  Formula: C14H19N6O10P
  Exact mass: 462.0900
  Mol weight: 462.31

[Reactions]
  ATP + dGMP + L-Aspartate <=> ADP + Orthophosphate + N6-Succino-2-amino-2'-deoxyadenylate (R12786, EC 6.3.4.25)
  N6-Succino-2-amino-2'-deoxyadenylate <=> dZMP + Fumarate (R12851, EC 4.3.2.2)

[Pathways]
  Purine metabolism (map00230)

[Cross-references]
  PubChem: 497619755
